Virtual Cell model, repository virtualcell/vcdb: AKARmyocyte2

cloned from 'AKARmyocyte2' owned by user jsaucer
Saucerman et. al, Systems Analysis of PKA mediated phosphorylation gradients, submitted 2006

This model contains simulations for single-compartment simulations (all except those in Figure 3, which is available as AKARmyocyte_bidomain).

Compartments: cell; ec; membrane

Species
- Gsa_gdp_cell [cell]: initial 0
- Gsa_gtp_cell [cell]: initial 0
- b1AR_S464_cell [cell]: initial 0
- PDEcAMP_cell [cell]: initial 0
- PDE_cell [cell]: initial 0.014
- ATP_cell [cell]: initial 5000
- b1AR_cell [cell]: initial 0.0132
- Gs_cell [cell]: initial 3.83
- A2RC_cell [cell]: initial 0
- A2R_cell [cell]: initial 0
- PKAC_cell [cell]: initial 0
- ARC_cell [cell]: initial 0
- Gsbg_cell [cell]: initial 0
- L_cell [cell]: initial 0
- PKAC_AKAR_cell [cell]: initial 0
- Propranolol_cell [cell]: initial 0
- b1ARinhib_cell [cell]: initial 0
- light_spot_cell [cell]: initial 0
- AC_cell [cell]: initial 0.0497
- PKI_cell [cell]: initial 0.18
- PKAC_PKI_cell [cell]: initial 0
- RC_cell [cell]: initial 1.18
- b1AR_Gs_cell [cell]: initial 0
- cAMP_cell [cell]: initial 0
- GsAC_cell [cell]: initial 0
- IBMX_cell [cell]: initial 0
- PDE_IBMX_cell [cell]: initial 0
- Fsk_cell [cell]: initial 0
- FskAC_cell [cell]: initial 0
- b1AR_p_cell [cell]: initial 0
- L_b1AR_cell [cell]: initial 0
- AKAR_cell [cell]: initial 10
- AKARp_cell [cell]: initial 0
- PP_cell [cell]: initial 0.67
- PP_AKARp_cell [cell]: initial 0
- DMNB_cAMP_cell [cell]: initial 3.01
- L_b1AR_Gs_cell [cell]: initial 0

Reactions
1. bind_Lb1AR_Gs: Gs_cell [cell] + L_b1AR_cell [cell] <=> L_b1AR_Gs_cell [cell]
   rate = (((Kf * Gs_cell) * L_b1AR_cell) - (Kr * L_b1AR_Gs_cell))
   with Kf = 1000 s-1.uM-1, Kr = 62 s-1
   in cell
2. desens_bark: L_b1AR_cell [cell] <=> b1AR_S464_cell [cell]
   modifier: L_b1AR_Gs_cell [cell] (raises the rate)
   rate = (k_barkp * (L_b1AR_cell + L_b1AR_Gs_cell))
   with k_barkp = 0.0011 s-1
   in cell
3. bind_cAMP_ARC: ARC_cell [cell] + cAMP_cell [cell] <=> A2RC_cell [cell]
   rate = (((Kf * ARC_cell) * cAMP_cell) - (Kr * A2RC_cell))
   with Kf = 1000 s-1.uM-1, Kr = 1640 s-1
   in cell
4. bind_b1AR_Gs: b1AR_cell [cell] + Gs_cell [cell] <=> b1AR_Gs_cell [cell]
   rate = (((Kf * b1AR_cell) * Gs_cell) - (Kr * b1AR_Gs_cell))
   with Kf = 1000 s-1.uM-1, Kr = 33000 s-1
   in cell
5. bind_PDEcAMP: PDE_cell [cell] + cAMP_cell [cell] <=> PDEcAMP_cell [cell]
   rate = (((Kf * PDE_cell) * cAMP_cell) - (Kr * PDEcAMP_cell))
   with Kf = 1000 s-1.uM-1, Kr = 1300 s-1
   in cell
6. Gs_gtp_hydrolysis: Gsa_gtp_cell [cell] <=> Gsa_gdp_cell [cell]
   rate = (khyd * Gsa_gtp_cell)
   with khyd = 0.8 s-1
   in cell
7. Gs_reassociation: Gsbg_cell [cell] + Gsa_gdp_cell [cell] <=> Gs_cell [cell]
   rate = (k_reassoc * Gsa_gdp_cell * Gsbg_cell)
   with k_reassoc = 1210 uM-1.s-1
   in cell
8. bind_FskAC: AC_cell [cell] + Fsk_cell [cell] <=> FskAC_cell [cell]
   rate = (((Kf * AC_cell) * Fsk_cell) - (Kr * FskAC_cell))
   with Kf = 1000 s-1.uM-1, Kr = 860000 s-1
   in cell
9. bind_AKARp_PP: PP_cell [cell] + AKARp_cell [cell] <=> PP_AKARp_cell [cell]
   rate = (((Kf * PP_cell) * AKARp_cell) - (Kr * PP_AKARp_cell))
   with Kf = 1000 s-1.uM-1, Kr = 7000 s-1
   in cell
10. desens_pka: b1AR_cell [cell] <=> b1AR_p_cell [cell]
   modifiers: PKAC_cell [cell] (raises the rate), L_b1AR_Gs_cell [cell] (raises the rate), L_b1AR_cell [cell] (raises the rate)
   rate = ((kpkap * PKAC_cell * (L_b1AR_Gs_cell + b1AR_cell + L_b1AR_cell)) - (kpkam * b1AR_p_cell))
   with kpkam = 0.0022 s-1, kpkap = 0.0036 uM-1.s-1
   in cell
11. bind_L_b1ARGs: b1AR_Gs_cell [cell] + L_cell [cell] <=> L_b1AR_Gs_cell [cell]
   rate = (((Kf * b1AR_Gs_cell) * L_cell) - (Kd * L_b1AR_Gs_cell))
   with Kf = 1000 s-1.uM-1, Kd = 0.535714 s-1
   in cell
12. bind_L_b1AR: L_cell [cell] + b1AR_cell [cell] <=> L_b1AR_cell [cell]
   rate = (((Kf * L_cell) * b1AR_cell) - (Kr * L_b1AR_cell))
   with Kf = 1000 s-1.uM-1, Kr = 285 s-1
   in cell
13. bind_A2R_PKAC: A2RC_cell [cell] <=> A2R_cell [cell] + PKAC_cell [cell]
   rate = ((Kf * A2RC_cell) - ((Kr * A2R_cell) * PKAC_cell))
   with Kf = 4375 s-1, Kr = 1000 s-1.uM-1
   in cell
14. inhib_PKAC: PKAC_cell [cell] + PKI_cell [cell] <=> PKAC_PKI_cell [cell]
   rate = (((Kf * PKAC_cell) * PKI_cell) - (Kr * PKAC_PKI_cell))
   with Kf = 1000 s-1.uM-1, Kr = 0.2 s-1
   in cell
15. bind_RC_cAMP: RC_cell [cell] + cAMP_cell [cell] <=> ARC_cell [cell]
   rate = (((Kf * RC_cell) * cAMP_cell) - (Kr * ARC_cell))
   with Kf = 1000 s-1.uM-1, Kr = 9140 s-1
   in cell
16. cAMP_synthesis_FskAC: ATP_cell [cell] <=> cAMP_cell [cell]
   modifier: FskAC_cell [cell]
   rate = ((Vmax * ATP_cell) / (Km + ATP_cell))
   with Km = 860 uM, Vmax = (kfsk * FskAC_cell) uM.s-1, kfsk = 7.3 s-1
   in cell
17. add_Ligand: (nothing) => L_cell [cell]
   rate = ((t > t_Ladd) * (L_pipette - L_cell) / tauL)
   with t_Ladd = 2160 s, tauL = 1 s, L_pipette = 0 uM
   in cell
18. bind_Gs_AC: Gsa_gtp_cell [cell] + AC_cell [cell] <=> GsAC_cell [cell]
   rate = (((Kf * Gsa_gtp_cell) * AC_cell) - (Kr * GsAC_cell))
   with Kf = 1000 s-1.uM-1, Kr = 400 s-1
   in cell
19. resens_bark: b1AR_S464_cell [cell] <=> L_b1AR_cell [cell]
   rate = (k_barkm * b1AR_S464_cell)
   with k_barkm = 0.0022 s-1
   in cell
20. bind_PKAC_AKAR: AKAR_cell [cell] + PKAC_cell [cell] <=> PKAC_AKAR_cell [cell]
   rate = (((Kf * AKAR_cell) * PKAC_cell) - (Kr * PKAC_AKAR_cell))
   with Kf = 1000 s-1.uM-1, Kr = 21000 s-1
   in cell
21. inhibit_PDE: PDE_cell [cell] + IBMX_cell [cell] <=> PDE_IBMX_cell [cell]
   rate = (((Kf * PDE_cell) * IBMX_cell) - (Kr * PDE_IBMX_cell))
   with Kf = (1000.0 * (t > 1000.0)) s-1.uM-1, Kr = (30000.0 * (t > 1000.0)) s-1
   in cell
22. AKARp_dephosph: PP_AKARp_cell [cell] <=> PP_cell [cell] + AKAR_cell [cell]
   rate = (kcat_PP_AKARp * PP_AKARp_cell)
   with kcat_PP_AKARp = 8.5 s-1
   in cell
23. AKAR_phosph: PKAC_AKAR_cell [cell] <=> AKARp_cell [cell] + PKAC_cell [cell]
   rate = (kpka_akar * PKAC_AKAR_cell)
   with kpka_akar = 54 s-1
   in cell
24. RG_activation: b1AR_Gs_cell [cell] <=> Gsa_gtp_cell [cell] + Gsbg_cell [cell] + b1AR_cell [cell]
   rate = (k_gact * b1AR_Gs_cell)
   with k_gact = 16 s-1
   in cell
25. cAMP_degradation: PDEcAMP_cell [cell] <=> PDE_cell [cell]
   rate = (kpde * PDEcAMP_cell)
   with kpde = 5 s-1
   in cell
26. cAMP_synthesis_GsAC: ATP_cell [cell] <=> cAMP_cell [cell]
   modifier: GsAC_cell [cell]
   rate = ((Vmax * ATP_cell) / (Km + ATP_cell))
   with Km = 315 uM, Vmax = (k_ac_gsa * GsAC_cell) uM.s-1, k_ac_gsa = 2.5 s-1
   in cell
27. bind_b1AR_propranolol: Propranolol_cell [cell] + b1AR_cell [cell] <=> b1ARinhib_cell [cell]
   rate = (((Kf * Propranolol_cell) * b1AR_cell) - (Kr * b1ARinhib_cell))
   with Kf = 1000 s-1.uM-1, Kr = 8 s-1
   in cell
28. add_propranolol: (nothing) => Propranolol_cell [cell]
   rate = ((t > t_propadd) * (Propranolol_pipette - Propranolol_cell) / tauPropranolol)
   with t_propadd = 2420 s, Propranolol_pipette = 0 uM, tauPropranolol = 1 s
   in cell
29. cAMP_photolysis: DMNB_cAMP_cell [cell] <=> cAMP_cell [cell]
   modifier: light_spot_cell [cell]
   rate = (kphot * light * DMNB_cAMP_cell)
   with kphot = 0.1 uM-1.s-1, light = (((t > ton_global_light) * (t < toff_global_light)) + ((t > ton_local_light) * (t < toff_local_light) * light_spot_cell)) uM, toff_local_light = 0 s, ton_local_light = 0 s, toff_global_light = 0 s, ton_global_light = 0 s
   in cell
30. LRG_activation: L_b1AR_Gs_cell [cell] <=> Gsa_gtp_cell [cell] + Gsbg_cell [cell] + L_b1AR_cell [cell]
   rate = (k_gact * L_b1AR_Gs_cell)
   with k_gact = 16 s-1
   in cell